orthanilate degradation

Source: MetaCyc pathway diagram

Processes:
1. H2O + (2Z,4E)-2-hydroxy-6-oxo-6-sulfonatohexa-2,4-dienoate => (2Z,4E)-2-hydroxyhexa-2,4-dienedioate + sulfite + 2 H+
2. O2 + NADH + orthanilate + 2 H+ => ammonium + 3-sulfocatechol + NAD+
   catalysed by: 2ASDOS (orthanilate dioxygenase system, oxygenase component, orthanilate dioxygenase system, reductase component)
3. O2 + 3-sulfocatechol <=> (2Z,4E)-2-hydroxy-6-oxo-6-sulfonatohexa-2,4-dienoate + H+
   catalysed by: 3-sulfocatechol 2,3-dioxygenase
4. (2Z,4E)-2-hydroxyhexa-2,4-dienedioate <=> (3E)-2-oxohex-3-enedioate
   catalysed by: CnbG; XylH; PraC; 4-oxalocrotonate tautomerase (inhibited by 2-oxovalerate, tiron, Mn2+, Ca2+, 2-oxopent-4-enoate, oxaloacetate, iodoacetate, Zn2+, p-chloromercuribenzoate, K+, Mg2+)
5. (3E)-2-oxohex-3-enedioate + H+ => (2Z)-2-hydroxypenta-2,4-dienoate + CO2
   catalysed by: PraD; 2-oxo-3-hexenedioate decarboxylase (needs or is activated by Mg2+) (inhibited by N-ethylmaleimide, Co2+, Mn2+, Fe2+, tiron, p-chloromercuribenzoate, iodoacetate, ferricyanide); NbaG; AmnE (needs or is activated by Mg2+, Mn2+) (inhibited by Fe2+, Cu2+, Fe3+, Ag+); XylI; CnbF

Identifier: 2ASDEG-PWY
